AMP biosynthesis via de novo pathway in Chlorobium luteolum (strain DSM 273 / BCRC 81028 / 2530) (Pelodictyon luteolum)

Class: Purine metabolism

Sub-pathway: AMP from IMP
Step 1 of 2: Adenylosuccinate synthetase, gene purA (Plut_0213), UniProt Q3B6D0, EC 6.3.4.4
  IMP + L-aspartate + GTP = N(6)-(1,2-dicarboxyethyl)-AMP + GDP + phosphate + 2 H(+) [RHEA:15753]
  Cofactors: Mg(2+)
  Location: Cytoplasm
  Function: Plays an important role in the de novo pathway of purine nucleotide biosynthesis. Catalyzes the first committed step in the biosynthesis of AMP from IMP.
  Evidence for the pathway: by sequence model
